Intracellular demand in Escherichia coli IAI1
Subsystem of iECIAI1_1343, a genome-scale metabolic model of Escherichia coli IAI1. It holds 7 reactions.
The model file names no subsystems; reactions are grouped by the subsystem or pathway that their identifiers have in BiGG, VMH, KEGG or MetaCyc, so a group may be only a fragment of its pathway.

Boundary reactions, cytosol, leaves the system: P-Cresol; 5'-deoxyribose; Aminoacetaldehyde; S-Adenosyl-4-methylthio-2-oxobutanoate; (2R,4S)-2-methyl-2,3,3,4-tetrahydroxytetrahydrofuran; Oxamate.

Boundary reactions, periplasm, leaves the system: 2 3 2'3' Tetrakis beta hydroxymyristoyl D glucosaminyl 1 6 beta D glucosamine 1 4' bisphosphate C68H126N2O23P2.